Organism: Mus musculus

Receptors in cell-cell communication lists:
Cd8a (T-cell surface glycoprotein CD8 alpha chain): listed by CellChatDB v2; MHC-I signalling; cell-cell contact; KEGG: mmu04514
Cd8b1: listed by CellChatDB v2; MHC-I signalling; cell-cell contact; KEGG: mmu04514

Ligand: H2-T25